probable hydrolase (PA0562)

Organism: Pseudomonas aeruginosa PAO1
Location: Cytoplasmic
General function: metabolic process
Specific function: hydrolase activity